Families of one transporter superfamily:

1.B.1 - The General Bacterial Porin (GBP) Family
1.B.2 - The Chlamydial Porin (CP) Family
1.B.3 - The Sugar Porin (SP) Family
1.B.4 - The Brucella-Rhizobium Porin (BRP) Family
1.B.5 - The Pseudomonas OprP Porin (POP) Family
1.B.6 - The OmpA-OmpF Porin (OOP) Family
1.B.7 - The Rhodobacter PorCa Porin (RPP) Family
1.B.8 - The Mitochondrial and Plastid Porin (MPP) Family
1.B.9 - The FadL Outer Membrane Protein (FadL) Family
1.B.10 - The Nucleoside-specific Channel-forming Outer Membrane Porin (Tsx) Family
1.B.11 - The Outer Membrane Fimbrial Usher Porin (FUP) Family
1.B.12 - The Autotransporter-1 (AT-1) Family
1.B.13 - The Alginate Export Porin (AEP) Family
1.B.14 - The Outer Membrane Receptor (OMR) Family
1.B.15 - The Raffinose Porin (RafY) Family
1.B.16 - The Short Chain Amide and Urea Porin (SAP) Family
1.B.17 - The Outer Membrane Factor (OMF) Family
1.B.18 - The Outer Membrane Auxiliary (OMA) Protein Family
1.B.19 - The Glucose-selective OprB Porin (OprB) Family
1.B.20 - The Two-Partner Secretion (TPS) Family
1.B.21 - The OmpG Porin (OmpG) Family
1.B.22 - The Outer Bacterial Membrane Secretin (Secretin) Family
1.B.23 - The Cyanobacterial Porin (CBP) Family
1.B.25 - The Outer Membrane Porin (Opr) Family
1.B.26 - The Cyclodextrin Porin (CDP) Family
1.B.31 - The Campylobacter jejuni Major Outer Membrane Porin (MomP) Family
1.B.32 - The Fusobacterial Outer Membrane Porin (FomP) Family
1.B.33 - The Outer Membrane Protein Insertion Porin (Bam Complex) (OmpIP) Family
1.B.35 - The Oligogalacturonate-specific Porin (KdgM) Family
1.B.39 - The Bacterial Porin, OmpW (OmpW) Family
1.B.42 - The Outer Membrane Lipopolysaccharide Export Porin (LPS-EP) Family
1.B.43 - The Coxiella Porin P1 (CPP1) Family
1.B.44 - The Probable Protein Translocating Porphyromonas gingivalis Porin (PorT) Family
1.B.49 - The Anaplasma P44 (A-P44) Porin Family
1.B.54 - The Intimin/Invasin (Int/Inv) or Autotransporter-3 (AT-3) Family
1.B.55 - The Poly Acetyl Glucosamine Porin (PgaA) Family
1.B.57 - The Legionella Major-Outer Membrane Protein (LM-OMP) Family
1.B.60 - The Omp50 Porin (Omp50 Porin) Family
1.B.61 - The Delta-Proteobacterial Porin (Delta-Porin) Family
1.B.62 - The Putative Bacterial Porin (PBP) Family
1.B.66 - The Putative Beta-Barrel Porin-2 (BBP2) Family
1.B.67 - The Putative Beta Barrel Porin-4 (BBP4) Family
1.B.68 - The Putative Beta Barrel Porin-5 (BBP5) Superfamily
1.B.70 - The Outer Membrane Channel (OMC) Family
1.B.71 - The Proteobacterial/Verrucomicrobial Porin (PVP) Family
1.B.72 - The Protochlamydial Outer Membrane Porin (PomS/T) Family
1.B.73 - The Capsule Biogenesis/Assembly (CBA) Family
1.B.78 - The DUF3374 Electron Transport-associated Porin (ETPorin) Family
1.B.80 - The Putative Trans-Outer Membrane Electron Flow Porin (TOM-EF) Family
1.B.81 - The DUF2490 Putative Beta Barrel Porin (DUF2490) Family
1.B.86 - The OmpO Outer Membrane Porin (OmpO) Family
1.B.87 - The Outer Membrane beta-Barrel Porin (OMPP) Family
1.B.92 - The Proteobacterial Outer Membrane Porin, NilB (NilB) Family
1.B.95 - The Outer Membrane Protein YaiO (YaiO) Family
1.B.101 - The LbfU Siderophore Porin (LSP) Family
9.B.50 - The Outer Membrane Beta-barrel Endoprotease, Omptin (Omptin) Family
9.B.153 - The Putative Beta-Barrel Porin/Alpha Amylase or Phenol_MetA-deg (BBP/AA) Family
9.B.170 - The DUF3187 Putative Porin (DUF3187) Family

This is Outer Membrane Pore-forming Protein I (OMPP-I) Superfamily (Transporter Classification Database).